Automatic matches of the figure's words to Homo sapiens gene names (unchecked): TLR3, NLRP1, MAVS, EIF2A, RNASEL

Caption: Recognition of dsRNA activates multiple innate immune pathways that collectively reprogram cellular physiology. The cytosolic sensors RIG-I and MDA5 initiate MAVS-dependent induction of type I and III interferons (IFNs) and inflammatory gene expression, with RIG-I often acting as an early detector of viral RNA termini and MDA5 contributing predominantly during sustained replication when long dsRNA intermediates accumulate. PKR links dsRNA detection to translational repression through phosphorylation of eIF2α and engagement of the integrated stress response. The OAS/RNase L pathway converts dsRNA recognition into widespread RNA degradation. Endosomal TLR3 detects internalised dsRNA and activates TRIF-dependent interferon and inflammatory signalling. In parallel, the inflammasome sensor NLRP1 can be engaged by dsRNA directly or indirectly through ribotoxic stress, leading to caspase-1 activation, cytokine maturation, and pyroptotic cell death. Counterbalancing these responses, ADAR1 edits endogenous dsRNA to prevent inappropriate immune activation and maintain self-tolerance. Figure was created using Biorender.com
Paper: Sensing of double-stranded RNA in human cells: molecular mechanisms and cellular consequences. Julia Cieslicka, et al. Biochem Soc Trans. 2026 Mar;54(3). PMC13105404, F3
Pathway figure: Cellular consequences of dsRNA sensing
